# secologanin synthase
KEGG ortholog K13400
Symbol: CYP72A1
EC: 1.14.19.62

Reactions catalysed:
  Loganin + [Reduced NADPH---hemoprotein reductase] + Oxygen <=> Secologanin + [Oxidized NADPH---hemoprotein reductase] + 2 H2O (R03555)
  Loganate + [Reduced NADPH---hemoprotein reductase] + Oxygen <=> Secologanate + [Oxidized NADPH---hemoprotein reductase] + 2 H2O (R05833)

Pathways:
  Monoterpenoid biosynthesis (map00902)
  Metabolic pathways (map01100)
  Biosynthesis of secondary metabolites (map01110)

Functional classification:
  KEGG Orthology (KO) > Brite Hierarchies > Protein families: metabolism > Cytochrome P450
  Enzymes > 1. Oxidoreductases > 1.14  Acting on paired donors, with incorporation or reduction of molecular oxygen > 1.14.19  With oxidation of a pair of donors resulting in the reduction of O2 to two molecules of water > 1.14.19.62  secologanin synthase
  Cytochrome P450 > Cytochrome P450, plant type > CYP72 family

Cross-references:
  GO: 0050616

References:
  Irmler S et al. Indole alkaloid biosynthesis in Catharanthus roseus: new enzyme activities and identification of cytochrome P450 CYP72A1 as secologanin synthase. Plant J 24:797-804 (2000) doi:10.1111/j.1365-313X.2000.00922.x
